Sirt4 (MGI:MGI:1922637)
GO-CAM causal activity model. Organism: Mus musculus.

Annotated activities:
- Sirt4 has NAD+ poly-ADP-ribosyltransferase activity [PMID 16959573]
- Sirt4 acts causally upstream of or within negative regulation of insulin secretion [PMID 16959573]
- Sirt4 has protein binding; input Glud1 [PMID 16959573]
Other statements:
- Sirt4 (located in mitochondrion) [PMID 16959573]